GNG7: pathway-derived functional interactions
Reactome functional interaction network. Organism: Homo sapiens.

- GNG7 acts on [catalysis] ADCY2, ADCY5, ADCY6, CACNA1A, CACNA1B, CACNA1E, GARNL3, GRK2, GRK3, KCNJ3, KCNJ5, KCNJ6, KCNJ9, RAP1GAP.
- GNG7 is acted on by [catalysis] GCG, GCGR, GRK5, PDC.
- GNG7 is functionally linked, without direction, to [same complex, shared input] ADORA3, ADRA2B, ADRA2C, ADRB1, ADRB2, ADRB3, BDKRB1, BDKRB2, CCL18, CCL20, CCL21, CCL26, CCL27, CHRM1, CHRM2, CHRM3, CHRM4, CHRM5, CX3CL1, DRD2, DRD4, GNAI1, GNAI2, GNAI3, GNAL, GNAO1, GNAQ, GNAT1, GRM1, GRM2, GRM3, GRM4, GRM5, GRM6, GRM7, GRM8, HRH2, HTR1A, HTR1B, HTR1D, HTR1E, HTR1F, HTR4, HTR5A, HTR6, HTR7, OPRD1, OPRK1, OPRL1, OPRM1, RHO, SSTR1, SSTR2, SSTR3, SSTR4, SSTR5.
- GNG7 is functionally linked, without direction, to [same complex] C5AR1, CCR1, CCR10, CCR4, CCR6, CCR7, CCR8, CXCR2, CXCR4, CXCR6, GNA11, GNA14, GNA15, GNAS, GNB1, GNB2, GNB3, GNB4, GNB5.
- GNG7 is inhibited by (-) [inhibition] GPSM2.